Drug group: Tesamorelin
KEGG drug group DG00495

Members
  D06655  Tesamorelin (USAN)
  D09015  Tesamorelin acetate (USAN)  <US>

Comment
  ATC code: H01AC06
